Pathway figure: Proposed model for signaling pathways affected by UTD2 in breast cancer cells
Paper: Multiple Effects of a Novel Epothilone Analog on Cellular Processes and Signaling Pathways Regulated by Rac1 GTPase in the Human Breast Cancer Cells. Hong Zhang, et al. Korean J Physiol Pharmacol. 2014 Apr;18(2):109-120. PMC3994297, F8

Caption: A proposed model for signaling pathways affected by UTD2 in breast cancer cells. By targeting tubulin and promoting tubulin polymerization, UTD2 inhibits the Rac1/PAK1/p38/MMP-2 signaling pathway, which is critical for the UTD2-induced actin cytoskeleton dysfunction. Meanwhile, the Rac1/PI3K/Akt/MMP-2 pathway may be also involved in UTD2-induced actin cytoskeleton dysfunction. In addition, represented by a thinner arrow in this model, UTD2 can moderately inhibit the Raf-MEK-ERK pathway. Together with the effect on survival factor Akt, these account for at least part of UTD2's antitumor activities.
